aklavinone 12-hydroxylase
Rhea reaction RHEA:37835

Enzyme classification: EC 1.14.13.180, aklavinone 12-hydroxylase
Equation: aklavinone + NADPH + O2 + H(+) = epsilon-rhodomycinone + NADP(+) + H2O
Left side:
- aklavinone: CHEBI:31181; formula C22H20O8, charge 0; SMILES CC[C@@]1(O)C[C@H](O)c2c(cc3c(c2O)C(=O)c2c(O)cccc2C3=O)[C@H]1C(=O)OC
- NADPH [NADPH(4−)]: CHEBI:57783; formula C21H26N7O17P3, charge -4; SMILES NC(=O)C1=CN([C@@H]2O[C@H](COP(=O)([O-])OP(=O)([O-])OC[C@H]3O[C@@H](n4cnc5c(N)ncnc54)[C@H](OP(=O)([O-])[O-])[C@@H]3O)[C@@H](O)[C@H]2O)C=CC1
- O2 [dioxygen]: CHEBI:15379; formula O2, charge 0; SMILES O=O
- H(+) [hydron]: CHEBI:15378; formula H, charge 1; SMILES [H+]
Right side:
- epsilon-rhodomycinone [ε-rhodomycinone]: CHEBI:75291; formula C22H20O9, charge 0; SMILES CC[C@@]1(O)C[C@H](O)c2c(O)c3c(c(O)c2[C@H]1C(=O)OC)C(=O)c1cccc(O)c1C3=O
- NADP(+) [NADP(3−)]: CHEBI:58349; formula C21H25N7O17P3, charge -3; SMILES NC(=O)c1ccc[n+]([C@@H]2O[C@H](COP(=O)([O-])OP(=O)([O-])OC[C@H]3O[C@@H](n4cnc5c(N)ncnc54)[C@H](OP(=O)([O-])[O-])[C@@H]3O)[C@@H](O)[C@H]2O)c1
- H2O [water]: CHEBI:15377; formula H2O, charge 0; SMILES O
Reaction SMILES (left to right): CC[C@@]1(O)C[C@H](O)C2=C(O)/C3=C(/C=C/2[C@H]1C(=O)OC)C(=O)C1=C(C3=O)C(O)=CC=C1.NC(=O)C1=CN([C@@H]2O[C@H](COP(=O)([O-])OP(=O)([O-])OC[C@H]3O[C@@H](N4C=NC5=C4N=CN=C5N)[C@H](OP(=O)([O-])[O-])[C@@H]3O)[C@@H](O)[C@H]2O)C=CC1.O=O.[H+]>>CC[C@@]1(O)C[C@H](O)C2=C(O)\C3=C(C(=O)C4=C(C3=O)C(O)=CC=C4)/C(O)=C\2[C@H]1C(=O)OC.NC(=O)C1=CC=C[N+]([C@@H]2O[C@H](COP(=O)([O-])OP(=O)([O-])OC[C@H]3O[C@@H](N4C=NC5=C4N=CN=C5N)[C@H](OP(=O)([O-])[O-])[C@@H]3O)[C@@H](O)[C@H]2O)=C1.[H]O[H]
Status: approved, chemically balanced.
Cross-references: MetaCyc RXN-14824; KEGG R06683

Enzymes curated in Swiss-Prot (3 proteins, 3 organisms):
- Streptomyces peucetius: dnrF, Aklavinone 12-hydroxylase DnrF (P32009; experimental; PMID:7773378)
- Streptomyces peucetius subsp. caesius: dnrF, Aklavinone 12-hydroxylase DnrF (P72495; experimental; PMID:7961477)
- Streptomyces purpurascens: rdmE, Aklavinone 12-hydroxylase RdmE (Q54530; experimental; PMID:10082933)

Literature: PMID:10082933, PMID:7773378
